Trehalose degradation in Escherichia coli O6:K15:H31 (strain 536 / UPEC)

Class: Glycan degradation

Sub-pathway: D-glucose from alpha,alpha-trehalose
Step 1 of 1: Cytoplasmic trehalase, gene treF (ECP_3619), UniProt Q0TBT4, EC 3.2.1.28
  alpha,alpha-trehalose + H2O = alpha-D-glucose + beta-D-glucose [RHEA:32675]
  Location: Cytoplasm
  Evidence for the pathway: by sequence model
